Organism: Pelobacter propionicus (strain DSM 2379 / NBRC 103807 / OttBd1)

Member: 7-cyano-7-deazaguanine synthase, gene queC (Ppro_1288), UniProt A1ANI8, EC 6.3.4.20
  7-carboxy-7-carbaguanine + NH4(+) + 2 ATP => 7-cyano-7-carbaguanine + 2 AMP + 2 diphosphate + 2 H(+) [RHEA:27982]
  7-carboxy-7-carbaguanine + ATP + H(+) => 7-carboxyadenylyl-7-carbaguanine + diphosphate [RHEA:85175]
  7-carboxyadenylyl-7-carbaguanine + NH4(+) => 7-amido-7-carbaguanine + AMP + 2 H(+) [RHEA:85179]
  7-amido-7-carbaguanine + ATP => 7-iminomethyladenylyl-7-carbaguanine + diphosphate [RHEA:85183]
  7-iminomethyladenylyl-7-carbaguanine => 7-cyano-7-carbaguanine + AMP + H(+) [RHEA:85187]
  Cofactors: Zn(2+)
  Function: Catalyzes the ATP-dependent conversion of 7-carboxy-7-deazaguanine (CDG) to 7-cyano-7-deazaguanine (preQ(0)).
  Evidence for the pathway: by sequence model

Pathway: 7-cyano-7-deazaguanine biosynthesis (purine metabolism) in Pelobacter propionicus (strain DSM 2379 / NBRC 103807 / OttBd1).
